WNT10B (wingless-type MMTV integration site family, member 10B)
Signalling relations curated in SPIKE. Organism: Homo sapiens.

Member of: WNT (family)
Upstream: FOXO1-CEBPB inhibits (-) WNT10B by transcription regulation [Chung 2011, PMID 21760632]